Caption: Potential mechanism of action of Globotriaosylceramide (Gb3) and Globotriaosylsphingosine (Lyso-Gb3) in Fabry’s disease podocyte. The accumulation of Gb3 in lysosomes inhibits AKT and mTOR pathway leading to the dysregulation of autophagy signaling in the podocyte. The inhibition of mTOR prevents the recovery of autophagosomes and lysosomes from autophagolysosomes by negative regulation. The formation of the autophagolysosomes causes podocyte foot processes effacement thus injury. Lyso-Gb3, the deacetylated form of Gb3, also plays a role in podocyte injury by promoting inflammation, fibrosis and dedifferentiation of podocytes. Lyso-Gb3 activates both the NOTCH signaling pathway, through γ-secretase, and nuclear factor κB (NFκB) leading to the release of chemokines. NOTCH-1 activation also promotes the transcription of HES genes and genes coding for extracellular matrix (ECM) proteins thus inducing, respectively, the dedifferentiation and fibrosis of the podocyte.
Paper: Translational Aspects of Sphingolipid Metabolism in Renal Disorders. Alaa Abou Daher, et al. Int J Mol Sci. 2017 Dec;18(12):2528. PMC5751131, F1
Pathway figure: Mechanism of action of Globotriaosylceramide (Gb3) and Globotriaosylsphingosine (Lyso-Gb3) in Fabry’s disease podocyte
